ubiquinol-10 biosynthesis (late decarboxylation)

Organism: Homo sapiens
Source: HumanCyc (gene list; steps from MetaCyc)

Identifier: PWY-5872
Synonyms: Q10 biosynthesis; ubiquinone-10 biosynthesis (eukaryotic); ubiquinol-10 biosynthesis (eukaryotic)
Pathway class: Ubiquinol Biosynthesis
Expected taxonomic range: Eukaryota
References: PMID 13713121, 10768477, 13673033, 16400613, 14519123, 9133618

Summary (from the reference record of this pathway):
General Background

Ubiquinone (also known as coenzyme Q) is an isoprenoid quinone that functions as an electron carrier in membranes. In eukaryotes ubiquinone is found mostly within the inner mitochondrial membrane, where it functions in respiratory electron transport, transferring two electrons from either complex I (NADH dehydrogenase) or complex II (succinate-ubiquinone reductase) to complex III (bc1 complex). The quinone nucleus of ubiquinone is derived directly from 4-hydroxybenzoate, while the isoprenoid subunits of the polyisoprenoid tail are synthesized via the methylerythritol phosphate pathway I, which feeds isoprene units into the Polyprenyl Biosynthesis pathways.

The number of isoprenoid subunits in the ubiquinone side chain vary in different species. For example, Saccharomyces cerevisiae has 6 such subunits, Escherichia coli K-12 has 8, rat and mouse have 9, and Homo sapiens has 10. The ubiquinones are often named according to the number of carbons in the side chain (e.g. ubi-30) or the number of isoprenoid subunits (e.g. Q-10).

Following addition of the polyprenyl tail, the product (4-hydroxy-3-polyprenylbenzoate), is processed in three steps, namely decarboxylation, oxidation, and methylation. The prokaryotic and eukaryotic pathways differ in the order of these steps: in eukaryotes the compound is oxidized and methylated prior to decarboxylation; in prokaryotes the compound is first decarboxylated, followed by oxidation and methylation [Shepherd96].

The ubiquinone biosynthesis pathway has been elucidated primarily by the use of mutant strains that accumulate pathway intermediates; some of the enzymes in this pathway have not been biochemically characterized.

About This Pathway

ubiquinone-10 (Q-10) is the main quinone in many eukaryotic organisms, including humans.

Lower eukaryotes that were reported to contain Q-10 include the mold Neurospora crassa [PMID 13673033], the fission yeast Schizosaccharomyces pombe [PMID 9133618, 14519123], many species of smut fungi from the genus Ustilago and related species, such as Graphiola phoenicis and Tilletia caries [Sugiyama88], and fungi belonging to the orders Onygenales and Eurotiales [PMID 10768477].

Higher eukaryotes that are known to synthesize Q-10 include green plants, such as Spinacia oleracea (spinach), Medicago sativa (alfalfa), Solanum tuberosum (potato) and Zea mays (corn) [PMID 13673033], insects, such as the Lepitopteran Sphinx ligustri, the hawk-moth Agrius cingulata and the Cleopteran Coccinella [PMID 13713121], amphibians (such as the bull frog Rana catesbeiana) [PMID 13673033], birds (such as the chicken Gallus gallus) [PMID 13673033], and mammals, including Bos taurus (cow), Ovis aries (sheep), Sus scrofa (pig) and humans [PMID 13673033].

For the biosynthesis of Q-10 in prokaryotes, see ubiquinol-10 biosynthesis (prokaryotic).

Reactions in order:
1. 7 isopentenyl diphosphate + (2E,6E)-farnesyl diphosphate => 7 diphosphate + all-trans-decaprenyl diphosphate (EC 2.5.1.91; RXN-9106)
   enzyme: decaprenyl diphosphate synthase, encoded by PDSS1 + PDSS2; evidence: experimental, PMID 16262699. Note: The main quinone in humans is ubiquinone-10, which contains a side chain of 10 prenyl units. The side chain is produced by the action of the enzyme decaprenyl diphosphate synthase. The human decaprenyl diphosphate synthase is a heterotetramer composed of two copies each of two different subunits, encoded by HS07530 and HS15203. The genes have been identified based on their similarity to the genes from Schizosaccharomyces pombe and were cloned and sequenced [PMID 16262699]. When both genes were expressed together in an E. coli strain a functional enzyme was produced that catalyzed the synthesis of ubiquinone-10, instead of ubiquinone-8 which is native to E. coli. When the genes encoding the subunits of the human enzyme were mixed with genes encoding subunits of the murine enzyme (which produces ubiquinone-9), namely, either mPDSS2 and hPDSS1 or hPDSS2 and mPDSS1 were co-expressed, both ubiquinone-9 and ubiquinone-10 were produced, indicating that both subunits are involved in determining the length of the polyprenyl side chain [PMID 16262699].
2. all-trans-decaprenyl diphosphate + 4-hydroxybenzoate => 3-decaprenyl-4-hydroxybenzoate + diphosphate (EC 2.5.1.39; RXN-9230)
   enzyme: 4-hydroxybenzoate decaprenyltransferase, encoded by COQ2, UBIAD1
   enzyme: 4-hydroxybenzoate decaprenyltransferase, encoded by COQ2; located in membrane
3. 3-decaprenyl-4-hydroxybenzoate + dioxygen + NADPH + H+ => 3,4-dihydroxy-5-all-trans-decaprenylbenzoate + H2O + NADP+ (EC 1.14.13; RXN-9279)
   enzyme: 3-decaprenyl-4-hydroxybenzoate hydroxylase, encoded by COQ6
4. S-adenosyl-L-methionine + 3,4-dihydroxy-5-all-trans-decaprenylbenzoate => H+ + 3-methoxy-4-hydroxy-5-all-trans-decaprenylbenzoate + S-adenosyl-L-homocysteine (EC 2.1.1.114; RXN-9282)
   enzyme: decaprenyldihydroxybenzoate methyltransferase, encoded by COQ3; located in mitochondrial inner membrane, mitochondrion
5. H+ + 3-methoxy-4-hydroxy-5-all-trans-decaprenylbenzoate => 6-(all-trans-decaprenyl)-2-methoxy-phenol + CO2 (EC 4.1.1; RXN-9285)
6. 6-(all-trans-decaprenyl)-2-methoxy-phenol + dioxygen + NADPH + H+ => all trans-decaprenyl-2-methoxy-6-1,4-benzoquinol + H2O + NADP+ (EC 1.14.13; RXN-9234)
7. S-adenosyl-L-methionine + all trans-decaprenyl-2-methoxy-6-1,4-benzoquinol => H+ + 6-methoxy-3-methyl-2-all-trans-decaprenyl-1,4-benzoquinol + S-adenosyl-L-homocysteine (EC 2.1.1.201; RXN-9235)
   enzyme: ubiquinone biosynthesis methyltransferase, encoded by COQ5
8. 6-methoxy-3-methyl-2-all-trans-decaprenyl-1,4-benzoquinol + dioxygen + a reduced two electron carrier => 3-demethylubiquinol-10 + H2O + an oxidized electron carrier (EC 1.14.99.60; RXN-9236)
   enzyme: 5-demethoxyubiquinol hydroxylase, encoded by COQ7
   enzyme: 5-demethoxyubiquinol-10 5-hydroxylase, encoded by COQ7; located in mitochondrion
9. S-adenosyl-L-methionine + 3-demethylubiquinol-10 => H+ + ubiquinol-10 + S-adenosyl-L-homocysteine (EC 2.1.1.64; RXN-9237)
   enzyme: 3-demethylubiquinone-10 3-O-methyltransferase, encoded by COQ3; located in mitochondrial inner membrane, mitochondrion

Genes (9): PDSS1, PDSS2, COQ2, UBIAD1, COQ6, COQ3, COQ5, COQ7, COQ4
